Highest-scoring and fifth highest-scoring pathway maps for the last two time points post-TBI (24 and 72 h)
Temporal Genetic Modifications after Controlled Cortical Impact—Understanding Traumatic Brain Injury through a Systematic Network Approach. Yung-Hao Wong, et al. Int J Mol Sci. 2016 Feb;17(2):216. PMC4783948, Figure 5

The highest-scoring and fifth highest-scoring pathway maps for the last two time points post-TBI (24 and 72 h). (a) Cell cycle: role of SCF complex in cell cycle regulation; (b) Cell cycle: Influence of Ras and Rho proteins on G1/S Transition. These figures were generated by MetaCore™.

Candidate Homo sapiens genes, from OCR of the figure and alias matching: SMAD3, SKP2, SKP1, CDC34, RBX1, PLK1, CDK4, CDK1, CDK2, E2F1, ATR, ATM, RHO, HRAS, CDC42, ROCK2, CAT, RALA, RGL2, LIMK2, PAK1, CCND1, PDPK1, GSK3B, TOB1, CDK6, MDM2, ATF2, CCNA2, RELA, STAT3
